FAM47B (Homo sapiens): relations recorded in Comparative Toxicogenomics Database

FAM47B is affected by benzo[a]pyrene [PMID 27901495]; clothianidin [PMID 31626844]; valproic acid [PMID 29154799].